MNXR196059: reaction in the MetaNetX namespace

Reaction: Delphinidin-3-(p-coumaroyl)-rutinoside-5-glucoside (MNXM1364317) = Malvidin-3-(p-coumaroyl)-rutinoside-5-glucoside (MNXM64315)
Not balanced or not checked.
EC numbers: 2.1.1.-

The same reaction in each source database:
- KEGG R07907: Delphinidin-3-(p-coumaroyl)-rutinoside-5-glucoside <=> Malvidin-3-(p-coumaroyl)-rutinoside-5-glucoside
